A biochemical reaction

[Equation]
O-Acetyl-L-homoserine + Hydrogen sulfide <=> L-Homocysteine + Acetate

[Compounds]
* Acetate (C00033, C2H4O2)
* L-Homocysteine (C00155, C4H9NO2S)
* Hydrogen sulfide (C00283, H2S)
* O-Acetyl-L-homoserine (C01077, C6H11NO4)

[Substrate-product pairs]
* Acetate / O-Acetyl-L-homoserine (RC00020)
* L-Homocysteine / Hydrogen sulfide (RC02814)
* L-Homocysteine / O-Acetyl-L-homoserine (RC02848)

[Pathways]
* Cysteine and methionine metabolism (map00270)
* Metabolic pathways (map01100)

The reaction described above: O-acetyl-L-homoserine:hydrogen sulfide S-(3-amino-3-carboxypropyl)transferase
KEGG reaction R01287
Also called: O-acetyl-L-homoserine acetate-lyase (adding hydrogen sulfide)

[Enzymes]
* 4.2.99.11 Transferred to (EC 2.5.1.49)

[Orthologs]
* O-acetylhomoserine (thiol)-lyase (metY, K01740)

[Cross-references]
* RHEA: 27825
